Transcription factor: LIMD1 (LIM domain containing 1)
Species: Homo sapiens
Database: TRRUST v2
Content: regulatory links found by sentence-based text mining and checked by hand

Repressed targets (1):
- HIF1A (hypoxia inducible factor 1 subunit alpha): PMID 22286099
